(E)-hept-2-enoate (cpd38487) in ModelSEED biochemistry

formula C7H11O2, charge -1; SMILES CCCC/C=C/C(=O)[O-]; InChIKey YURNCBVQZBJDAJ-AATRIKPKSA-M

Synonyms: (2E)-hept-2-enoate; trans-2-heptenoate; trans-hept-2-enoate

ChEBI 143913

Formed in:
- H2O + NADP + (E)-hept-2-enal => NADPH + 2 H+ + (E)-hept-2-enoate (rxn54919)
- H2O + NAD + (E)-hept-2-enal => NADH + 2 H+ + (E)-hept-2-enoate (rxn56274)